Pathway: coenzyme A biosynthesis
Organism: Cellvibrio japonicus (strain Ueda107) (Pseudomonas fluorescens subsp. cellulosa)

Class: Cofactor biosynthesis

Sub-pathway: CoA from (R)-pantothenate
Step 1 of 5: Type III pantothenate kinase, gene coaX (CJA_0678), UniProt B3PK21, EC 2.7.1.33
  (R)-pantothenate + ATP = (R)-4'-phosphopantothenate + ADP + H(+) [RHEA:16373]
  Cofactors: NH4(+), K(+)
  Location: Cytoplasm
  Function: Catalyzes the phosphorylation of pantothenate (Pan), the first step in CoA biosynthesis.
  Evidence for the pathway: by sequence model
